MNXR135183: Protein-N(pai)-phosphohistidine:sugar N(pai)-phosphotransferase

Reaction: D-glucose + Protein N(pi)-phospho-L-histidine = D-glucose 6-phosphate + 2 H(+) + Protein histidine
Mass and charge balanced.
EC numbers: 2.7.1.69 (Transferred entry: 2.7.1.191, 2.7.1.192, 2.7.1.193, 2.7.1.194, 2.7.1.195, 2.7.1.196, 2.7.1.197, 2.7.1.198, 2.7.1.199, 2.7.1.200, 2.7.1.201, 2.7.1.202, 2.7.1.203, 2.7.1.204, 2.7.1.205, 2.7.1.206, 2.7.1.207 and 2.7.1.208)

The same reaction in each source database:
- ModelSEED rxn06231 (Protein-N(pai)-phosphohistidine:sugar N(pai)-phosphotransferase; R02738): D-Glucose + Protein N-pros-phosphohistidine = D-glucose-6-phosphate + Protein histidine
